MNXR170737: reaction in the MetaNetX namespace

Reaction: 3-O-(beta-D-GlcA-(1->3)-beta-D-Gal-(1->3)-beta-D-Gal-(1->4)-beta-D-Xyl)-L-seryl-[protein] (MNXM1090481) + phosphate (MNXM9) = 3-O-[beta-D-GlcA-(1->3)-beta-D-Gal-(1->3)-beta-D-Gal-(1->4)-beta-D-2-O-P-Xyl]-L-seryl-[protein] (MNXM1090916) + H2O (WATER)
Not balanced or not checked.

The same reaction in each source database:
- Rhea 56512: 3-O-[beta-D-GlcA-(1->3)-beta-D-Gal-(1->3)-beta-D-Gal-(1->4)-beta-D-2-O-P-Xyl]-L-seryl-[protein] + H2O = 3-O-(beta-D-GlcA-(1->3)-beta-D-Gal-(1->3)-beta-D-Gal-(1->4)-beta-D-Xyl)-L-seryl-[protein] + phosphate
